Source: MetaCyc pathway diagram

Processes:
1. ATP + isovalerate + coenzyme A => isovaleryl-CoA + AMP + diphosphate
   catalysed by: isovalerate--CoA ligase
2. 3 malonyl-CoA + 3 H+ + isovaleryl-CoA => 3 CO2 + 4 coenzyme A + phlorisovalerophenone
   catalysed by: 2-acylphloroglucinol synthase; BUS [cytoplasm]
3. DMAPP + phlorisovalerophenone => diphosphate + H+ + 4-prenylphlorisovalerophenone
   catalysed by: 2-acylphloroglucinol 4-prenyltransferase [plastid membrane]; 2-acylphloroglucinol 4-prenyltransferase (needs or is activated by Fe2+)
4. 4-prenylphlorisovalerophenone + DMAPP => diphosphate + deoxyhumulone
   catalysed by: 2-acyl-4-prenylphloroglucinol 6-prenyltransferase
5. deoxyhumulone + DMAPP => diphosphate + lupulone
   catalysed by: 2-acyl-4-prenylphloroglucinol 6-prenyltransferase
6. A(H2) + O2 + deoxyhumulone => A + humulone + H2O
   catalysed by: 2-acyl-4,6-diprenylphloroglucinol hydroxylase

The pathway described above is: lupulone and humulone biosynthesis

Identifier: PWY-5132
